Ethinyl Estradiol
Tilapia, Comparative Toxicogenomics Database, MeSH D004997

Ethinyl Estradiol results in increased expression of mRNA:
- ESR1, IGF1 (PMID 18660547)
